Organism: Homo sapiens
Assembly: Heterodimer

Components:
- tetra-mu3-sulfido-tetrairon (CHEBI:49883), 1 copy
- ISCA2 (Iron-sulfur cluster assembly 2 homolog, mitochondrial, UniProt Q86U28), 1 copy
- ISCA1 (Iron-sulfur cluster assembly 1 homolog, mitochondrial, UniProt Q9BUE6), 1 copy

Reactome: R-HSA-8878840
Evidence: physical interaction evidence used in manual assertion (ECO:0000353); intact:EBI-30857596
References: PMID 25347204, PMID 32311335

Complex: ISCA1-ISCA2 mitochondrial iron-sulfur protein assembly complex
Complex Portal accession: CPX-2831

Assembles [4Fe-4S] clusters from reductive coupling of two [2Fe-2S] clusters received from GLRX5 complexes (CPX-6862, CPX-6863). The [4Fe-4S] clusters can then be inserted into mitochondrial [4Fe-4S]-requiring proteins.

Gene Ontology: iron-sulfur cluster assembly complex (GO:1990229); mitochondrion (GO:0005739); protein maturation (GO:0051604)